Organism: Homo sapiens

Receptors in cell-cell communication lists:
- GRIA1 (Glutamate receptor 1): listed by OmniPath ligrecextra; PMID 24155668, 14612154
- GRIA2 (Glutamate receptor 2): listed by OmniPath ligrecextra; PMID 24155668, 14612154
- GRIA3 (Glutamate receptor 3): listed by OmniPath ligrecextra; PMID 24155668, 14612154
- GRIA4 (Glutamate receptor 4): listed by OmniPath ligrecextra; PMID 24155668, 14612154
- GRIK1 (Glutamate receptor ionotropic, kainate 1): listed by OmniPath ligrecextra; PMID 24155668, 14612154
- GRIK1+GRIK4: listed by OmniPath ligrecextra; PMID 31776169, 32594024, 24155668
- GRIK1+GRIK5: listed by OmniPath ligrecextra; PMID 31776169, 32594024, 24155668
- GRIK2 (Glutamate receptor ionotropic, kainate 2): listed by OmniPath ligrecextra; PMID 24155668, 14612154
- GRIK2+GRIK4: listed by OmniPath ligrecextra; PMID 31776169, 32594024, 24155668
- GRIK2+GRIK5: listed by OmniPath ligrecextra; PMID 31776169, 32594024, 24155668
- GRIK3 (Glutamate receptor ionotropic, kainate 3): listed by OmniPath ligrecextra; PMID 24155668, 14612154
- GRIK3+GRIK4: listed by OmniPath ligrecextra; PMID 31776169, 32594024, 24155668
- GRIK3+GRIK5: listed by OmniPath ligrecextra; PMID 31776169, 32594024, 24155668
- GRIN1+GRIN2A: listed by OmniPath ligrecextra; PMID 31776169, 32594024, 24155668
- GRIN1+GRIN2B: listed by OmniPath ligrecextra; PMID 31776169, 32594024, 24155668
- GRIN1+GRIN2C: listed by OmniPath ligrecextra; PMID 31776169, 32594024, 24155668
- GRIN1+GRIN2D: listed by OmniPath ligrecextra; PMID 31776169, 32594024, 24155668
- GRM1 (Metabotropic glutamate receptor 1): listed by OmniPath ligrecextra; PMID 24155668, 14612154
- GRM2 (Metabotropic glutamate receptor 2): listed by OmniPath ligrecextra; PMID 24155668, 14612154
- GRM3 (Metabotropic glutamate receptor 3): listed by OmniPath ligrecextra; PMID 24155668, 14612154
- GRM4 (Metabotropic glutamate receptor 4): listed by OmniPath ligrecextra; PMID 24155668, 14612154
- GRM5 (Metabotropic glutamate receptor 5): listed by OmniPath ligrecextra; PMID 24155668, 14612154
- GRM6 (Metabotropic glutamate receptor 6): listed by OmniPath ligrecextra; PMID 24155668, 14612154
- GRM7 (Metabotropic glutamate receptor 7): listed by OmniPath ligrecextra; PMID 24155668, 14612154
- GRM8 (Metabotropic glutamate receptor 8): listed by OmniPath ligrecextra; PMID 24155668, 14612154

Ligand: GLS+SLC1A6